5-hydroxy-3,6,7,8,3',4'-hexamethoxyflavone
Mus musculus, Comparative Toxicogenomics Database, MeSH C521815

5-hydroxy-3,6,7,8,3',4'-hexamethoxyflavone results in increased expression of mRNA:
- Hmox1 (PMID 23542513)

5-hydroxy-3,6,7,8,3',4'-hexamethoxyflavone results in increased expression of protein:
- Hmox1 (PMID 23542513)

Interactions in context:
- NFE2L2 protein promotes the reaction [5-hydroxy-3,6,7,8,3',4'-hexamethoxyflavone results in increased expression of HMOX1 mRNA] (PMID 23542513)
- 5-hydroxy-3,6,7,8,3',4'-hexamethoxyflavone affects the localization of and results in increased activity of NFE2L2 protein (PMID 23542513)
- 5-hydroxy-3,6,7,8,3',4'-hexamethoxyflavone inhibits the reaction [Lipopolysaccharides affects the localization of NFKB1 protein] (PMID 23542513)
- 5-hydroxy-3,6,7,8,3',4'-hexamethoxyflavone inhibits the reaction [Lipopolysaccharides results in increased expression of NOS2 mRNA] (PMID 23542513)
- 5-hydroxy-3,6,7,8,3',4'-hexamethoxyflavone inhibits the reaction [Lipopolysaccharides results in increased expression of NOS2 protein] (PMID 23542513)
- 5-hydroxy-3,6,7,8,3',4'-hexamethoxyflavone inhibits the reaction [Lipopolysaccharides affects the localization of RELA protein] (PMID 23542513)

Effects on cell and tissue processes:
- 5-hydroxy-3,6,7,8,3',4'-hexamethoxyflavone results in increased positive regulation of cell death, in Microglia, Cell Line (PMID 23542513)
- 5-hydroxy-3,6,7,8,3',4'-hexamethoxyflavone inhibits the reaction [Lipopolysaccharides results in increased positive regulation of NF-kappaB transcription factor activity], in Microglia, Cell Line (PMID 23542513)
- 5-hydroxy-3,6,7,8,3',4'-hexamethoxyflavone inhibits the reaction [Lipopolysaccharides results in increased positive regulation of nitric oxide biosynthetic process], in Microglia, Cell Line (PMID 23542513)
- NFE2L2 protein promotes the reaction [5-hydroxy-3,6,7,8,3',4'-hexamethoxyflavone inhibits the reaction [Lipopolysaccharides results in increased positive regulation of nitric oxide biosynthetic process]], in Microglia, Cell Line (PMID 23542513)
- zinc protoporphyrin inhibits the reaction [5-hydroxy-3,6,7,8,3',4'-hexamethoxyflavone inhibits the reaction [Lipopolysaccharides results in increased positive regulation of nitric oxide biosynthetic process]], in Microglia, Cell Line (PMID 23542513)
